Regulon: VCA0673 regulon
Organism: Vibrio shilonii AK1
Source: RegPrecise 3
Regulator type: Transcription factor
Regulation mode: repressor
Size: 2 genes in 1 operons
Method: comparative genomics reconstruction; positions are relative to the first gene's start codon
Regulator family: LacI
Regulator locus tag: VSAK1_07064, VSAK1_07059
Regulog: VCA0673 - Vibrionales

Regulated operons:
- VCA0673-VCA0673. Site: TTATGCATACGTACCAATTT at -64 (score 5.4). Genes: VCA0673 (VSAK1_07064): Transcriptional regulator, LacI family; VCA0673 (VSAK1_07059): Transcriptional regulator, LacI family.
